# SKI-SMAD3-SMAD4  pentameric complex

Organism: Homo sapiens

## Subunits
Ski oncogene (SKI, UniProt P12755). May play a role in terminal differentiation of skeletal muscle cells but not in the determination of cells to the myogenic lineage. Functions as a repressor of TGF-beta signaling.
Mothers against decapentaplegic homolog 3 (SMAD3, UniProt P84022). Receptor-regulated SMAD (R-SMAD) that is an intracellular signal transducer and transcriptional modulator activated by TGF-beta (transforming growth factor) and activin type 1 receptor kinases. Binds the TRE element in the promoter region of many genes that are regulated by TGF-beta and, on formation of the SMAD3/SMAD4 complex, activates transcription. Also can form a SMAD3/SMAD4/JUN/FOS complex at the AP-1/SMAD site to regulate TGF-beta-mediated transcription. Has an inhibitory effect on wound healing probably by modulating both growth and migration of primary keratinocytes and by altering the TGF-mediated chemotaxis of monocytes. This effect on wound healing appears to be hormone-sensitive. Regulator of chondrogenesis and osteogenesis and inhibits early healing of bone fractures. Positively regulates PDPK1 kinase activity by stimulating its dissociation from the 14-3-3 protein YWHAQ which acts as a negative regulator.
Mothers against decapentaplegic homolog 4 (SMAD4, UniProt Q13485). In muscle physiology, plays a central role in the balance between atrophy and hypertrophy. When recruited by MSTN, promotes atrophy response via phosphorylated SMAD2/4. MSTN decrease causes SMAD4 release and subsequent recruitment by the BMP pathway to promote hypertrophy via phosphorylated SMAD1/5/8. Acts synergistically with SMAD1 and YY1 in bone morphogenetic protein (BMP)-mediated cardiac-specific gene expression. Binds to SMAD binding elements (SBEs) (5'-GTCT/AGAC-3') within BMP response element (BMPRE) of cardiac activating regions (By similarity). Common SMAD (co-SMAD) is the coactivator and mediator of signal transduction by TGF-beta (transforming growth factor). Component of the heterotrimeric SMAD2/SMAD3-SMAD4 complex that forms in the nucleus and is required for the TGF-mediated signaling. Promotes binding of the SMAD2/SMAD4/FAST-1 complex to DNA and provides an activation function required for SMAD1 or SMAD2 to stimulate transcription. Component of the multimeric SMAD3/SMAD4/JUN/FOS complex which forms at the AP1 promoter site; required for synergistic transcriptional activity in response to TGF-beta. May act as a tumor suppressor. Positively regulates PDPK1 kinase activity by stimulating its dissociation from the 14-3-3 protein YWHAQ which acts as a negative regulator.